DSF2 (SGD:S000000211)
GO-CAM causal activity model. Organism: Saccharomyces cerevisiae S288C.

Annotated activities:
- DSF2 has no recorded molecular function [GO_REF:0000015]
- DSF2 has no recorded biological process [GO_REF:0000015]
Other statements:
- DSF2 (located in cellular bud tip) [PMID 22842922]